Pathway figure: NFATc1 Mediates Vascular Endothelial Growth Factor-induced Proliferation of Human Pulmonary Valve Endothelial Cells
Paper: NFATc1 Mediates Vascular Endothelial Growth Factor-induced Proliferation of Human Pulmonary Valve Endothelial Cells. Ehrin N. Johnson, et al. J Biol Chem. ;278(3):1686. PMC2813494, FIG. 6
Candidate Homo sapiens genes, from OCR of the figure and alias matching: PGF, TGFB2, VEGFD, NFATC1, VEGFA, VEGFB, KDR, VEGFC, TGFB3, TGFB1

Caption: These results and previous studies () demonstrate that two pathways present during valvulogenesis are also active in post-natal heart valves. In this study, we show that a VEGF-mediated pathway, signaling through KDR/VEGF-R2, results in intranuclear NFATc1 and valvular endothelial cell proliferation. A TGF-β-mediated pathway induces differentiation to a mesenchymal phenotype (). Whether or not cross-talk between these two pathways, as has been shown in the mouse (), occurs in post-natal valves and affects post-natal valve function or repair warrants investigation.
